Text mining of the figure suggests these Homo sapiens genes: ACE2, TLR1, TLR3, TLR4, TLR5, TLR6, TLR8, TLR9, TLR2, TLR7, TLR10, TPH1

Caption: Suggested actions of HCQ against SARS-CoV-2 in COVID-19 disease. Extracellularly, HCQ interferes with the entry of virus in host cell by hindering the binding of virus on its membrane receptor ACE2 (a). Intracellularly, HCQ inhibits the replication rate of virus by increasing pH in acid compartments of the endo/auto-lysosomal trafficking system and blocking endosome/autophagosome-lysosome fusion. This prevents the release of viral RNA (grey jagged lines) and proteins (yellow polygons) and their assembly in the Golgi complex in order new mature virions be generated and released extracellularly via the secretory pathway (b). Ultimately, HCQ could reduce the rate of new infections in community by disrupting the vicious cycle of SARS-CoV-2 transmission (c). Furthermore, HCQ may exert anti-inflammatory actions. Diminished viral RNA sensing by TLRs, as well as reduced presentation of viral epitopes in T-cells attenuate proinflammatory cytokine production, whereas in neutrophils HCQ inhibits autophagy-mediated NET formation (NETosis) (d).HCQ: hydroxychloroquine; ACE2: angiotensin-converting enzyme 2; SARS-CoV-2: severe acute respiratory syndrome coronavirus 2; NET: neutrophil extracellular traps.
Paper: Hydroxychloroquine against COVID-19: A critical appraisal of the existing evidence. Konstantinos Tselios, et al. Eur J Rheumatol. 2020 Aug;7(Suppl 2):S110-S116. PMC7431338, Figure 1. a–d
Pathway figure: Suggested actions of HCQ against SARS-CoV-2 in COVID-19 disease
